Pathway: adenosylcobalamin biosynthesis
Organism: Chlorobium phaeobacteroides (strain BS1)

Class: Cofactor biosynthesis

Member: Cobyric acid synthase, gene cobQ (Cphamn1_1516), UniProt B3EJS3
  Function: Catalyzes amidations at positions B, D, E, and G on adenosylcobyrinic A,C-diamide. NH(2) groups are provided by glutamine, and one molecule of ATP is hydrogenolyzed for each amidation.
  Evidence for the pathway: by sequence model

Sub-pathway: adenosylcobalamin from cob(II)yrinate a,c-diamide
Step 7 of 7: Adenosylcobinamide-GDP ribazoletransferase, gene cobS (Cphamn1_1490), UniProt B3EJP7, EC 2.7.8.26
  alpha-ribazole + adenosylcob(III)inamide-GDP = adenosylcob(III)alamin + GMP + H(+) [RHEA:16049]
  alpha-ribazole 5'-phosphate + adenosylcob(III)inamide-GDP = adenosylcob(III)alamin 5'-phosphate + GMP + H(+) [RHEA:23560]
  Cofactors: Mg(2+)
  Location: Cell inner membrane; Multi-pass membrane protein
  Evidence for the pathway: by sequence model
